Reaction: H2O + 2-Aminobenzoyl-LQPQ-3-nitrotyrosine-D <-> 2-Aminobenzoyl-LQ + PQ-3-nitrotyrosine-D (SABIO-RK)
MetaNetX Reaction: MNXR130840